diethyl phosphate
Homo sapiens, Comparative Toxicogenomics Database, MeSH C034789

Diethyl phosphate results in decreased expression of mRNA:
- CYP11A1, STAR (PMID 35777568)

Diethyl phosphate binds to protein:
- NR3C1 (PMID 35777568)

Diethyl phosphate results in increased expression of mRNA:
- NR4A1 (PMID 35777568)

Diethyl phosphate results in increased expression of protein:
- NR4A1 (PMID 35777568)

Interactions in context:
- [diethyl phosphate co-treated with Cotinine co-treated with bis(2,3,3,3-tetrachloropropyl) ether co-treated with Mercury co-treated with Selenium] results in increased expression of DCX mRNA (PMID 37914285)
- [diethyl phosphate co-treated with Cotinine co-treated with bis(2,3,3,3-tetrachloropropyl) ether co-treated with Mercury co-treated with Selenium] results in increased expression of MAP2 mRNA (PMID 37914285)
- [diethyl phosphate co-treated with Cotinine co-treated with bis(2,3,3,3-tetrachloropropyl) ether co-treated with Mercury co-treated with Selenium] results in increased expression of PAX6 mRNA (PMID 37914285)
- [diethyl phosphate co-treated with Cotinine co-treated with bis(2,3,3,3-tetrachloropropyl) ether co-treated with Mercury co-treated with Selenium] results in increased expression of RBFOX3 mRNA (PMID 37914285)

Effects on cell and tissue processes:
- diethyl phosphate results in decreased cognition, in Brain (PMID 27153333)
- diethyl phosphate results in decreased developmental growth, in Musculoskeletal System (PMID 31708466)
- diethyl phosphate results in decreased developmental process, in Brain (PMID 27153333)
- [Mercury co-treated with Cotinine co-treated with diethyl phosphate co-treated with Selenium co-treated with bis(2,3,3,3-tetrachloropropyl) ether] affects DNA methylation, in Pluripotent Stem Cells (PMID 26339649)
- diethyl phosphate results in decreased head development, in Head (PMID 27153333, 31708466)
- [Mercury co-treated with Cotinine co-treated with diethyl phosphate co-treated with Selenium co-treated with bis(2,3,3,3-tetrachloropropyl) ether] results in decreased heterochromatin formation, in Pluripotent Stem Cells (PMID 26339649)
- [diethyl phosphate co-treated with Cotinine co-treated with bis(2,3,3,3-tetrachloropropyl) ether co-treated with Mercury co-treated with Selenium] results in increased negative regulation of cell size, in Induced Pluripotent Stem Cells (PMID 37914285)
- Colforsin inhibits the reaction [diethyl phosphate results in increased negative regulation of cortisol secretion], in Adrenal Cortex, Cell Line, Tumor (PMID 35777568)
- diethyl phosphate results in increased negative regulation of cortisol secretion, in Adrenal Cortex, Cell Line, Tumor (PMID 35777568)
- N-(2-(4-bromocinnamylamino)ethyl)-5-isoquinolinesulfonamide inhibits the reaction [diethyl phosphate results in increased negative regulation of cortisol secretion], in Adrenal Cortex, Cell Line, Tumor (PMID 35777568)
- [diethyl phosphate co-treated with Cotinine co-treated with bis(2,3,3,3-tetrachloropropyl) ether co-treated with Mercury co-treated with Selenium] results in increased positive regulation of neuron differentiation, in Induced Pluripotent Stem Cells (PMID 37914285)
- [diethyl phosphate co-treated with Cotinine co-treated with bis(2,3,3,3-tetrachloropropyl) ether co-treated with Mercury co-treated with Selenium] results in increased regulation of DNA methylation, in Induced Pluripotent Stem Cells (PMID 37914285)
